Left side:
- Lc4Cer [β-D-galactosyl-(1→3)-N-acetyl-β-D-glucosaminyl-(1→3)-β-D-galactosyl-(1→4)-β-D-glucosyl-(1↔1')-ceramide]: CHEBI:90800; formula C30H50N2O23R2, charge 0; SMILES *C(=O)N[C@@H](CO[C@@H]1O[C@H](CO)[C@@H](O[C@@H]2O[C@H](CO)[C@H](O)[C@H](O[C@@H]3O[C@H](CO)[C@@H](O)[C@H](O[C@@H]4O[C@H](CO)[C@H](O)[C@H](O)[C@H]4O)[C@H]3NC(C)=O)[C@H]2O)[C@H](O)[C@H]1O)[C@@H](*)O
- GDP-beta-L-fucose [GDP-β-L-fucose(2−)]: CHEBI:57273; formula C16H23N5O15P2, charge -2; SMILES C[C@@H]1O[C@H](OP(=O)([O-])OP(=O)([O-])OC[C@H]2O[C@@H](n3cnc4c(=O)[nH]c(N)nc43)[C@H](O)[C@@H]2O)[C@@H](O)[C@H](O)[C@@H]1O
Right side:
- alpha-L-fucosyl-(1->2)-beta-D-galactosyl-(1->3)-N-acetyl-beta-D-glucosaminyl-(1->3)-beta-D-galactosyl-(1->4)-beta-D-glucosyl-(1<->1')-ceramide [α-L-fucosyl-(1→2)-β-D-galactosyl-(1→3)-N-acetyl-β-D-glucosaminyl-(1→3)-β-D-galactosyl-(1→4)-β-D-glucosyl-(1↔1')-ceramide]: CHEBI:90802; formula C36H60N2O27R2, charge 0; SMILES *C(=O)N[C@@H](CO[C@@H]1O[C@H](CO)[C@@H](O[C@@H]2O[C@H](CO)[C@H](O)[C@H](O[C@@H]3O[C@H](CO)[C@@H](O)[C@H](O[C@@H]4O[C@H](CO)[C@H](O)[C@H](O)[C@H]4O[C@@H]4O[C@@H](C)[C@@H](O)[C@@H](O)[C@@H]4O)[C@H]3NC(C)=O)[C@H]2O)[C@H](O)[C@H]1O)[C@@H](*)O
- GDP [GDP(3−)]: CHEBI:58189; formula C10H12N5O11P2, charge -3; SMILES Nc1nc2c(ncn2[C@@H]2O[C@H](COP(=O)([O-])OP(=O)([O-])[O-])[C@@H](O)[C@H]2O)c(=O)[nH]1
- H(+) [hydron]: CHEBI:15378; formula H, charge 1; SMILES [H+]
Reaction SMILES (left to right): *C(=O)N[C@@H](CO[C@@H]1O[C@H](CO)[C@@H](O[C@@H]2O[C@H](CO)[C@H](O)[C@H](O[C@@H]3O[C@H](CO)[C@@H](O)[C@H](O[C@@H]4O[C@H](CO)[C@H](O)[C@H](O)[C@H]4O)[C@H]3NC(C)=O)[C@H]2O)[C@H](O)[C@H]1O)[C@@H](*)O.C[C@@H]1O[C@H](OP(=O)([O-])OP(=O)([O-])OC[C@H]2O[C@@H](N3/C=N\C4=C3N=C(N)NC4=O)[C@H](O)[C@@H]2O)[C@@H](O)[C@H](O)[C@@H]1O>>*C(=O)N[C@@H](CO[C@@H]1O[C@H](CO)[C@@H](O[C@@H]2O[C@H](CO)[C@H](O)[C@H](O[C@@H]3O[C@H](CO)[C@@H](O)[C@H](O[C@@H]4O[C@H](CO)[C@H](O)[C@H](O)[C@H]4O[C@@H]4O[C@@H](C)[C@@H](O)[C@@H](O)[C@@H]4O)[C@H]3NC(C)=O)[C@H]2O)[C@H](O)[C@H]1O)[C@@H](*)O.NC1=NC2=C(N=CN2[C@@H]2O[C@H](COP(=O)([O-])OP(=O)([O-])[O-])[C@@H](O)[C@H]2O)C(=O)N1.[H+]
Status: approved, chemically balanced.

Enzymes curated in Swiss-Prot (10 proteins, 10 organisms):
- Mus musculus (Mouse): Fut2, Galactoside alpha-(1,2)-fucosyltransferase 2 (Q9JL27; physiological direction left-to-right; experimental; PMID:11368156, PMID:14967068)
- Bos taurus (Bovine): FUT2, Galactoside alpha-(1,2)-fucosyltransferase 2 (Q28113; physiological direction left-to-right; by similarity)
- Gorilla gorilla gorilla (Western lowland gorilla): FUT2, Galactoside alpha-(1,2)-fucosyltransferase 2 (O77486; physiological direction left-to-right; by similarity)
- Homo sapiens (Human): FUT2, Galactoside alpha-(1,2)-fucosyltransferase 2 (Q10981; physiological direction left-to-right; by similarity)
- Hylobates lar (Lar gibbon) (White-handed gibbon): FUT2, Galactoside alpha-(1,2)-fucosyltransferase 2 (Q9TTC7; physiological direction left-to-right; by similarity)
- Oryctolagus cuniculus (Rabbit): FUT2, Galactoside alpha-(1,2)-fucosyltransferase 2 (Q10983; physiological direction left-to-right; by similarity)
- Pan troglodytes (Chimpanzee): FUT2, Galactoside alpha-(1,2)-fucosyltransferase 2 (O77485; physiological direction left-to-right; by similarity)
- Pongo pygmaeus (Bornean orangutan): FUT2, Galactoside alpha-(1,2)-fucosyltransferase 2 (O77487; physiological direction left-to-right; by similarity)
- Rattus norvegicus (Rat): Fut2, Galactoside alpha-(1,2)-fucosyltransferase 2 (Q10984; physiological direction left-to-right; by similarity)
- Sus scrofa (Pig): FUT2, Galactoside alpha-(1,2)-fucosyltransferase 2 (Q10982; physiological direction left-to-right; by similarity)

Literature: PMID:11368156, PMID:14967068

These participants make up RHEA:48792: Lc4Cer + GDP-beta-L-fucose = alpha-L-fucosyl-(1->2)-beta-D-galactosyl-(1->3)-N-acetyl-beta-D-glucosaminyl-(1->3)-beta-D-galactosyl-(1->4)-beta-D-glucosyl-(1<->1')-ceramide + GDP + H(+)
Gene Ontology function: GO:0008107 galactoside 2-alpha-L-fucosyltransferase activity
Specific form of: a beta-D-galactosyl-(1->3)-N-acetyl-beta-D-glucosaminyl derivative + GDP-beta-L-fucose = an alpha-L-Fuc-(1->2)-beta-D-Gal-(1->3)-beta-D-GlcNAc derivative + GDP + H(+) (RHEA:50664)
General form of 1 reaction(s):
- a beta-D-Gal-(1->3)-beta-D-GlcNAc-(1->3)-beta-D-Gal-(1->4)-beta-D-Glc-(1<->1')-Cer(d18:1(4E)) + GDP-beta-L-fucose = alpha-L-fucosyl-(1->2)- beta-D-galactosyl-(1->3)-N-acetyl-beta-D-glucosaminyl-(1->3)-beta-D-galactosyl-(1->4)-beta-D-glucosyl-(1<->1')-N-acylsphing-4-enine + GDP + H(+) (RHEA:32175)
